Pathway: fatty acid biosynthesis
Organism: Pseudoalteromonas translucida (strain TAC 125)

Class: Lipid metabolism

Member: 3-hydroxydecanoyl-[acyl-carrier-protein] dehydratase, gene fabA (PSHAa1491), UniProt Q3IGG9, EC 4.2.1.59, 5.3.3.14
  a (3R)-hydroxyacyl-[ACP] = a (2E)-enoyl-[ACP] + H2O [RHEA:13097]
  (3R)-hydroxydecanoyl-[ACP] = (2E)-decenoyl-[ACP] + H2O [RHEA:41860]
  (2E)-decenoyl-[ACP] = (3Z)-decenoyl-[ACP] [RHEA:23568]
  Location: Cytoplasm
  Function: Necessary for the introduction of cis unsaturation into fatty acids. Catalyzes the dehydration of (3R)-3-hydroxydecanoyl-ACP to E-(2)-decenoyl-ACP and then its isomerization to Z-(3)-decenoyl-ACP. Can catalyze the dehydratase reaction for beta-hydroxyacyl-ACPs with saturated chain lengths up to 16:0, being most active on intermediate chain length.
  Evidence for the pathway: by sequence model
Member: Beta-ketoacyl-[acyl-carrier-protein] synthase III, gene fabH (PSHAb0304), UniProt Q3IBW0, EC 2.3.1.180
  malonyl-[ACP] + acetyl-CoA + H(+) = 3-oxobutanoyl-[ACP] + CO2 + CoA [RHEA:12080]
  Location: Cytoplasm
  Evidence for the pathway: by sequence model
Member: Enoyl-[acyl-carrier-protein] reductase [NADH], gene fabV (PSHAa2242), UniProt Q3IHQ9, EC 1.3.1.9
  a 2,3-saturated acyl-[ACP] + NAD(+) = a (2E)-enoyl-[ACP] + NADH + H(+) [RHEA:10240]
  Evidence for the pathway: by sequence model
